Reaction: Reduced glutathione + Formaldehyde <-> S-(Hydroxymethyl)glutathione (SABIO-RK)

Bos taurus: S-(hydroxymethyl)glutathione dehydrogenase (EC 1.1.1.284), ADH5 (Q3ZC42). Source: Substrate specificity of bovine liver formaldehyde dehydrogenase (PMID 3771532).
  S-(Hydroxymethyl)glutathione => Reduced glutathione + Formaldehyde; tissue liver; pH 8; Km(S-(Hydroxymethyl)glutathione) 8e-06 M, kcat 1.417 s^-1